MIBiG BGC0003040: Ajudazol C, Ajudazol F, Ajudazol H, Ajudazol I

Organism: Cystobacter  sp. SBCb004 (NCBI taxon 1965334)
Biosynthetic class: NRPS, Type I (release by none (NRPS/PKS Hybrid) [doi:10.1021/acs.jnatprod.2c00637]); PKS, Type I (ketide length 10)
Locus: ON420332, positions 19340-103582. Evidence linking the locus to the compound: Knock-out studies [doi:10.1021/acs.jnatprod.2c00637]
Annotation: completeness partial, quality questionable, entry pending.

Glycosyltransferase AjuM/I not within this BGC

Compounds
- Ajudazol C: C34H44N2O6, 576.3243 Da; class Polycyclic polyketide; moieties Oxazolering; SMILES CN(C(/C=C(C)/C)=O)C/C=C/CC/C=C\C=C/C[C@@H](C)C1=NC(C[C@@H](C)[C@@H]2[C@@H](O)C3=CC=C(C)C(O)=C3C(O2)=O)=CO1; bioactivity: cytotoxic; structure evidence: NMR [doi:10.1021/acs.jnatprod.2c00637]
- Ajudazol F: C40H52N2O11, 736.3600 Da; class Polycyclic polyketide; moieties Oxazolering, Glycopyranose; SMILES CN(C(/C=C(C)/C)=O)C/C=C/CC/C=C\C=C/CC(C1=NC(C[C@@H](C)[C@@H]2[C@@H](OC3OC(CO)C(O)C(O)C3O)C4=CC=C(C)C(O)=C4C(O2)=O)=CO1)=C; bioactivity: cytotoxic; structure evidence: NMR [doi:10.1021/acs.jnatprod.2c00637]
- Ajudazol H: C34H44N2O8, 608.3100 Da; class Polycyclic polyketide; moieties Oxazolering; SMILES CN(C(/C=C(C)/C)=O)C/C=C/CC/C=C\C=C/CC(CO)(O)C1=NC(C[C@@H](C)[C@@H]2[C@@H](O)C3=CC=C(C)C(O)=C3C(O2)=O)=CO1; bioactivity: cytotoxic; structure evidence: NMR [doi:10.1021/acs.jnatprod.2c00637]
- Ajudazol I: C40H54N2O13, 770.3600 Da; class Polycyclic polyketide; moieties Glucopyranose, Oxazolering; SMILES CN(C(/C=C(C)/C)=O)C/C=C/CC/C=C\C=C/CC(COC1OC(CO)C(O)C(O)C1O)(O)C2=NC(C[C@@H](C)[C@@H]3[C@@H](O)C4=CC=C(C)C(O)=C4C(O3)=O)=CO2; bioactivity: cytotoxic; structure evidence: NMR [doi:10.1021/acs.jnatprod.2c00637]

Enzyme order: AjuL/AjuA -> AjuB -> AjuC -> AjuD -> AjuE -> AjuF -> AjuG1 -> AjuG2 -> AjuH => Deshydroxyajudazol C (CN(C(/C=C(C)/C)=O)C/C=C/CC/C=C\C=C/C[C@@H](C)C1=NC(C[C@@H](C)[C@@H]2CC3=CC=C(C)C(O)=C3C(O2)=O)=CO1), Precursor of Ajudazol C (makes a precursor) [doi:10.1021/acs.jnatprod.2c00637]
Enzyme order: AjuL/AjuA -> AjuB -> AjuC -> AjuD -> AjuE -> AjuF -> AjuG1 -> AjuG2 -> AjuH/AjuJ => Ajudazol C (CN(C(/C=C(C)/C)=O)C/C=C/CC/C=C\C=C/C[C@@H](C)C1=NC(C[C@@H](C)[C@@H]2[C@@H](O)C3=CC=C(C)C(O)=C3C(O2)=O)=CO1) [doi:10.1021/acs.jnatprod.2c00637]
Enzyme order: AjuL/AjuA -> AjuB -> AjuC -> AjuD -> AjuE -> AjuF -> AjuG1 -> AjuG2 -> AjuH/AjuI => Deshydroxyajudazol D (CN(C(/C=C(C)/C)=O)C/C=C/CC/C=C\C=C/CC(C1=NC(C[C@@H](C)[C@@H]2CC3=CC=C(C)C(O)=C3C(O2)=O)=CO1)=C), Precursor Ajudazol D (makes a precursor) [doi:10.1021/acs.jnatprod.2c00637]
Enzyme order: AjuL/AjuA -> AjuB -> AjuC -> AjuD -> AjuE -> AjuF -> AjuG1 -> AjuG2 -> AjuH/AjuI/AjuJ => Ajudazol E (CN(C(/C=C(C)/CO)=O)C/C=C/CC/C=C\C=C/CC(C1=NC(C[C@@H](C)[C@@H]2[C@@H](O)C3=CC=C(C)C(O)=C3C(O2)=O)=CO1)=C) [doi:10.1021/acs.jnatprod.2c00637]
Enzyme order: AjuL/AjuA -> AjuB -> AjuC -> AjuD -> AjuE -> AjuF -> AjuG1 -> AjuG2 -> AjuH/AjuI/AjuJ => Ajudazol G (CN(C(/C=C(C)/C)=O)C/C=C/CC/C=C\C=C/CC(C)(O)C1=NC(C[C@@H](C)[C@@H]2[C@@H](O)C3=CC=C(C)C(O)=C3C(O2)=O)=CO1) [doi:10.1021/acs.jnatprod.2c00637]
Enzyme order: AjuL/AjuA -> AjuB -> AjuC -> AjuD -> AjuE -> AjuF -> AjuG1 -> AjuG2 -> AjuH/AjuI/AjuJ => Ajudazol H (CN(C(/C=C(C)/C)=O)C/C=C/CC/C=C\C=C/CC(CO)(O)C1=NC(C[C@@H](C)[C@@H]2[C@@H](O)C3=CC=C(C)C(O)=C3C(O2)=O)=CO1) [doi:10.1021/acs.jnatprod.2c00637]
Enzyme order: AjuL/AjuA -> AjuB -> AjuC -> AjuD -> AjuE -> AjuF -> AjuG1 -> AjuG2 -> AjuH/AjuI/AjuJ/AjuM => Ajudazol I (CN(C(/C=C(C)/C)=O)C/C=C/CC/C=C\C=C/CC(COC1OC(CO)C(O)C(O)C1O)(O)C2=NC(C[C@@H](C)[C@@H]3[C@@H](O)C4=CC=C(C)C(O)=C4C(O3)=O)=CO2) [doi:10.1021/acs.jnatprod.2c00637]
Enzyme order: AjuL/AjuA -> AjuB -> AjuC -> AjuD -> AjuE -> AjuF -> AjuG1 -> AjuG2 -> AjuH/AjuI/AjuJ/AjuM => Ajudazol J (CN(C(/C=C(C)/C)=O)C/C=C/CC/C=C\C=C/CC(COC1OC(C(O)C1O)CO)(O)C2=NC(C[C@@H](C)[C@@H]3[C@@H](O)C4=CC=C(C)C(O)=C4C(O3)=O)=CO2) [doi:10.1021/acs.jnatprod.2c00637]
Enzyme order: AjuL/AjuA -> AjuB -> AjuC -> AjuD -> AjuE -> AjuF -> AjuG1 -> AjuG2 -> AjuH/AjuI/AjuJ => Ajudazol D (CN(C(/C=C(C)/C)=O)C/C=C/CC/C=C\C=C/CC(C1=NC(C[C@@H](C)[C@@H]2[C@@H](O)C3=CC=C(C)C(O)=C3C(O2)=O)=CO1)=C) [doi:10.1021/acs.jnatprod.2c00637]

Operon: ajuF, ajuG2, ajuG1, ajuA, ajuB, ajuC, ajuD, ajuH, ajuE

Genes, in cluster order
- ajuL (WCO03977.1): AjuL. predicted role: biosynthetic; domain order Condensation_LCL - AMP-binding - nMT - PCP - PKS_KS(Hybrid-KS) - PKS_AT - PKS_DH - PKS_KR - PKS_PP
- orf18 (WCO03978.1): glycoside hydrolase family 6 protein
- orf19 (WCO03979.1): DUF3396 domain-containing protein
- orf20 (WCO03980.1): hypothetical protein
- orf21 (WCO03981.1): hypothetical protein
- orf22 (WCO03982.1): SWIM zinc finger family protein
- orf23 (WCO03983.1): MarR family transcriptional regulator. predicted role: regulatory
- orf24 (WCO03984.1): hypothetical protein
- orf25 (WCO03985.1): AAA family ATPase
- orf26 (WCO03986.1): hypothetical protein
- orf27 (WCO03987.1): VWA domain-containing protein
- orf28 (WCO03988.1): alpha/beta fold hydrolase. predicted role: biosynthetic, additional; domains PF00561, Abhydrolase_6
- orf29 (WCO03989.1): hypothetical protein
- orf30 (WCO03990.1): serine/threonine protein kinase
- orf31 (WCO03991.1): hypothetical protein
- orf32 (WCO03992.1): SIR2 family protein. predicted role: other
- ajuJ (WCO03993.1): AjuJ. predicted role: biosynthetic, additional; domains p450
- ajuA (WCO03994.1): AjuA. predicted role: biosynthetic; domain order PKS_KS(Hybrid-KS) - PKS_AT - PKS_DH - PKS_ER - PKS_KR - PKS_PP
- ajuB (WCO03995.1): AjuB. predicted role: biosynthetic; domain order PKS_KS(Hybrid-KS) - PKS_AT - PKS_KR - PKS_PP - PKS_KS(Hybrid-KS) - PKS_AT - PKS_DH - PKS_KR - PKS_PP
- ajuC (WCO03996.1): AjuC. predicted role: biosynthetic; domain order PKS_KS(Hybrid-KS) - PKS_AT - PKS_DH2 - PKS_ER - PKS_KR - PKS_PP
- ajuD (WCO03997.1): AjuD. predicted role: biosynthetic; domain order Heterocyclization - AMP-binding - ACP
- ajuE (WCO03998.1): AjuE. predicted role: biosynthetic; domain order PKS_KS(Hybrid-KS) - PKS_AT - PKS_DH - PKS_ER - PKS_KR - ACP
- ajuF (WCO03999.1): AjuF. predicted role: biosynthetic; domain order PKS_KS(Hybrid-KS) - PKS_AT - PKS_KR - PKS_PP
- ajuG1 (WCO04000.1): AjuG1. predicted role: biosynthetic; domain order PKS_KS(Hybrid-KS) - PKS_AT
- ajuG2 (WCO04001.1): AjuG2. predicted role: biosynthetic; domain order ACP - PKS_KS(Hybrid-KS) - PKS_AT - PKS_DH - PKS_KR - PKS_PP
- ajuH (WCO04002.1): AjuH. predicted role: biosynthetic; domain order PKS_KS(Hybrid-KS) - PKS_AT - PKS_DH - PKS_PP - Thioesterase

References: doi:10.1021/acs.jnatprod.2c00637